Relations of Homo sapiens PIK3CD-AS1 in Comparative Toxicogenomics Database, through Pathway Commons

PIK3CD-AS1 is affected by S-(1,2-dichlorovinyl)-L-cysteine [PMID 35811015]; benzo[a]pyrene [PMID 27901495]; valproic acid [PMID 29154799].